Pathway: L-histidine biosynthesis
Organism: Escherichia coli O9:H4 (strain HS)

Class: Amino-acid biosynthesis

Sub-pathway: L-histidine from 5-phospho-alpha-D-ribose 1-diphosphate
Step 1 of 9: ATP phosphoribosyltransferase, gene hisG (EcHS_A2158), UniProt A8A1P3, EC 2.4.2.17
  1-(5-phospho-beta-D-ribosyl)-ATP + diphosphate = 5-phospho-alpha-D-ribose 1-diphosphate + ATP [RHEA:18473]
  Cofactors: Mg(2+)
  Regulation: Feedback inhibited by histidine.
  Location: Cytoplasm
  Evidence for the pathway: by sequence model
Step 4 of 9: 1-(5-phosphoribosyl)-5-[(5-phosphoribosylamino)methylideneamino] imidazole-4-carboxamide isomerase, gene hisA (EcHS_A2163), UniProt A8A1P8, EC 5.3.1.16
  1-(5-phospho-beta-D-ribosyl)-5-[(5-phospho-beta-D-ribosylamino)methylideneamino]imidazole-4-carboxamide = 5-[(5-phospho-1-deoxy-D-ribulos-1-ylimino)methylamino]-1-(5-phospho-beta-D-ribosyl)imidazole-4-carboxamide [RHEA:15469]
  Location: Cytoplasm
  Evidence for the pathway: by sequence model
Step 5 of 9: Imidazole glycerol phosphate synthase subunit HisF, gene hisF (EcHS_A2164), UniProt A8A1P9, EC 4.3.2.10
  5-[(5-phospho-1-deoxy-D-ribulos-1-ylimino)methylamino]-1-(5-phospho-beta-D-ribosyl)imidazole-4-carboxamide + L-glutamine = D-erythro-1-(imidazol-4-yl)glycerol 3-phosphate + 5-amino-1-(5-phospho-beta-D-ribosyl)imidazole-4-carboxamide + L-glutamate + H(+) [RHEA:24793]
  Location: Cytoplasm
  Function: IGPS catalyzes the conversion of PRFAR and glutamine to IGP, AICAR and glutamate. The HisF subunit catalyzes the cyclization activity that produces IGP and AICAR from PRFAR using the ammonia provided by the HisH subunit.
  Evidence for the pathway: by sequence model
Step 7 of 9: Histidinol-phosphate aminotransferase, gene hisC (EcHS_A2160), UniProt A8A1P5, EC 2.6.1.9
  L-histidinol phosphate + 2-oxoglutarate = 3-(imidazol-4-yl)-2-oxopropyl phosphate + L-glutamate [RHEA:23744]
  Cofactors: pyridoxal 5'-phosphate
  Evidence for the pathway: by sequence model
